Reaction class: C1c-C1y:O1a+*-*+N1x:C1b+C1b-C1b+C1x; N1a-N1x:*-C1y:C2c-C2y
KEGG reaction class RC03614 (atom-type changes at the reaction centre, the different atoms and the matched atoms)

Substrate-product pairs:
L-Enduracididine / (2S,4S)-4-Hydroxy-L-arginine

Reactions:
(2S,4S)-4-Hydroxy-L-arginine <=> L-Enduracididine + H2O (R13740)

Pathways:
Biosynthesis of various other secondary metabolites (rn00997)
Metabolic pathways (rn01100)
Biosynthesis of secondary metabolites (rn01110)

Orthologs:
4-hydroxy-L-arginine cyclase [EC:4.2.1.-] (K29191)
